# HST, homogentisate prenyltransferase (Arabidopsis thaliana)

Lipid-related gene in the LIPID MAPS Proteome Database (LMP010488). Gene ID 5007993. UniProt F4J8K0, Q1ACB3.

Synonyms: ATHST; homogentisate prenyltransferase; HST; PDS2; PHYTOENE DESATURATION 2
Summary: Encodes a protein involved in plastoquinone-9 biosynthesis. The enzyme possesses homogentisate prenyltransferase activity and was shown to use solanesyl diphosphate, farnesyl diphosphate and geranylgeranyldiphosphate as prenyl donors, but not phytyldiphosphate. This gene At3g11945 derives from a split of At3g11950, publications Tian et al (2007) and Sadre et al (2006) refer to this gene as At3g11950.
GO function: homogentisate farnesyltransferase activity (IDA); homogentisate geranylgeranyltransferase activity (IDA); homogentisate solanesyltransferase activity (IDA)
GO process: carotenoid biosynthetic process (IMP); plastoquinone biosynthetic process (IMP)
GO component: chloroplast envelope (IDA); integral component of membrane (IEA); plastid (IDA)
Domains: UbiA prenyltransferase family